Compound: alpha-D-Glucuronoside
KEGG compound C06370

## Properties
  Formula: C6H9O7R

## Reactions
  alpha-D-Glucuronoside + H2O <=> Alcohol + D-Glucuronate (R01480, EC 3.2.1.139)

## Comment
  Generic compound in reaction hierarchy

## Cross-references
  PubChem: 8606
